Scheme of involvement of the EGFR signaling pathway in the activation of AS-C genes
How Drosophila melanogaster Forms its Mechanoreceptors. D.P Furman, et al. Curr Genomics. 2008 Aug;9(5):312-323. PMC2685642, F2

Scheme of involvement of the EGFR signaling pathway in the activation of AS-C genes []. Ovals denote cell nuclei; gene names are italicized; protein names are given in Roman type; AS-C, achaete–scute complex; pnt, pointed; spi, spitz; EGFR, epidermal growth factor receptor; SOP, sensor organ precursor cell; PC, proneural cluster cell; and arrows indicate activation events.

Text mining of the figure suggests these Drosophila melanogaster genes: pnt, spi, Pc
